Organism: Homo sapiens
Source: CPAD, pathway category

Members (4):
- ENO1, HEPACAM, SESN2, TMED10

Category: AMPK signaling pathway; mTOR signaling pathway